Organism: Haloquadratum walsbyi (strain DSM 16790 / HBSQ001)

Sub-pathway: L-valine from pyruvate
Step 2 of 4: Ketol-acid reductoisomerase (NADP(+)), gene ilvC (HQ_2704A), UniProt Q18GT4, EC 1.1.1.86
  (2R)-2,3-dihydroxy-3-methylbutanoate + NADP(+) = (2S)-2-acetolactate + NADPH + H(+) [RHEA:22068]
  (2R,3R)-2,3-dihydroxy-3-methylpentanoate + NADP(+) = (S)-2-ethyl-2-hydroxy-3-oxobutanoate + NADPH + H(+) [RHEA:13493]
  Cofactors: Mg(2+)
  Function: Involved in the biosynthesis of branched-chain amino acids (BCAA). Catalyzes an alkyl-migration followed by a ketol-acid reduction of (S)-2-acetolactate (S2AL) to yield (R)-2,3-dihydroxy-isovalerate. In the isomerase reaction, S2AL is rearranged via a Mg-dependent methyl migration to produce 3-hydroxy-3-methyl-2-ketobutyrate (HMKB). In the reductase reaction, this 2-ketoacid undergoes a metal-dependent reduction by NADPH to yield (R)-2,3-dihydroxy-isovalerate.
  Evidence for the pathway: by sequence model

Pathway: L-valine biosynthesis (amino-acid biosynthesis) in Haloquadratum walsbyi (strain DSM 16790 / HBSQ001).
